RHEA:13793: 2-methyleneglutarate mutase

Enzyme classification: EC 5.4.99.4, 2-methyleneglutarate mutase
Equation: 2-methyleneglutarate = 2-methylene-3-methylsuccinate
Left side:
- 2-methyleneglutarate [2-methylideneglutarate(2−)]: CHEBI:58056; formula C6H6O4, charge -2; SMILES C=C(CCC(=O)[O-])C(=O)[O-]
Right side:
- 2-methylene-3-methylsuccinate [2-methylene-3-methylsuccinate(2−)]: CHEBI:57637; formula C6H6O4, charge -2; SMILES C=C(C(=O)[O-])C(C)C(=O)[O-]
Reaction SMILES (left to right): C=C(CCC(=O)[O-])C(=O)[O-]>>C=C(C(=O)[O-])C(C)C(=O)[O-]
Status: approved, chemically balanced.
Gene Ontology function: GO:0047548 2-methyleneglutarate mutase activity
Cross-references: MetaCyc 2-METHYLENEGLUTARATE-MUTASE-RXN; KEGG R03908

Enzymes curated in Swiss-Prot (1 proteins, 1 organisms):
- Eubacterium barkeri (Clostridium barkeri): mgm, 2-methyleneglutarate mutase (Q59268; experimental; PMID:16060663, PMID:2776761, PMID:5574401, PMID:8168499)

Literature: PMID:3699016, PMID:8168499, PMID:8382495, PMID:16060663, PMID:2776761
